One subsystem of iECOK1_1307, a genome-scale metabolic model of Escherichia coli IHE3034: 2 reactions and 4 genes.

- Penicillin G [extracellular space] <-> Penicillin G [periplasm]. Penicillin transport via outer membrane porin, encoded by phoE or ompF or ompN or ompC. MetaNetX MNXR102484.
- 6 Aminopenicillanic acid [extracellular space] <-> 6 Aminopenicillanic acid [periplasm]. 6 aminopenicillanic acid transport via outer membrane porin, encoded by phoE or ompF or ompN or ompC. MetaNetX MNXR95094.

Genes: phoE, ompF, ompN, ompC

Subsystem: penicillin breakdown